Acyldolichol (cpd11967) in ModelSEED biochemistry

formula C26H43O2R, charge 0, mass 388.0

KEGG C01884

Formed in:
- Lecithin + Dolichol <=> 2-Lysolecithin + Acyldolichol (rxn06623, EC 2.3.1.83)
- a 1,2-diacyl-sn-glycero-3-phosphocholine + di-trans,poly-cis-dolichol <=> Acyldolichol + a 1-acyl-sn-glycero-3-phosphocholine (rxn49273)